Equation: (+)-kolavelool + S-adenosyl-L-methionine = (+)-O-methylkolavelool + S-adenosyl-L-homocysteine + H(+)
Left side:
- (+)-kolavelool: CHEBI:138313; formula C20H34O, charge 0; SMILES C=CC(C)(O)CC[C@]1(C)[C@@H](C)CC[C@]2(C)C(C)=CCC[C@@H]12
- S-adenosyl-L-methionine [S-adenosyl-L-methionine zwitterion]: CHEBI:59789; formula C15H23N6O5S, charge 1; SMILES C[S+](CC[C@H]([NH3+])C(=O)[O-])C[C@H]1O[C@@H](n2cnc3c(N)ncnc32)[C@H](O)[C@@H]1O
Right side:
- (+)-O-methylkolavelool: CHEBI:139480; formula C21H36O, charge 0; SMILES C=CC(C)(CC[C@]1(C)[C@@H](C)CC[C@]2(C)C(C)=CCC[C@@H]12)OC
- S-adenosyl-L-homocysteine [S-adenosyl-L-homocysteine zwitterion]: CHEBI:57856; formula C14H20N6O5S, charge 0; SMILES Nc1ncnc2c1ncn2[C@@H]1O[C@H](CSCC[C@H]([NH3+])C(=O)[O-])[C@@H](O)[C@H]1O
- H(+) [hydron]: CHEBI:15378; formula H, charge 1; SMILES [H+]
Reaction SMILES (left to right): [H][C@@]12CCC=C(C)[C@@]1(C)CC[C@H](C)[C@@]2(C)CCC(C)(O)C=C.C[S+](CC[C@H]([NH3+])C(=O)[O-])C[C@H]1O[C@@H](N2C=NC3=C2N=CN=C3N)[C@H](O)[C@@H]1O>>[H][C@@]12CCC=C(C)[C@@]1(C)CC[C@H](C)[C@@]2(C)CCC(C)(C=C)OC.NC1=NC=NC2=C1N=CN2[C@@H]1O[C@H](CSCC[C@H]([NH3+])C(=O)[O-])[C@@H](O)[C@H]1O.[H+]
Status: approved, chemically balanced.

Enzymes curated in Swiss-Prot (1 proteins, 1 organisms):
- Herpetosiphon aurantiacus (strain ATCC 23779 / DSM 785 / 114-95): Haur_2147 (A9AWD7; physiological direction left-to-right; experimental; PMID:25694050)

Literature: PMID:25694050

Enzyme classification: EC 2.1.1.347, (+)-O-methylkolavelool synthase
Cross-references: MetaCyc RXN-18974
Rhea entry RHEA:55968.
